Curated chemical-gene interactions, Comparative Toxicogenomics Database (part 1 of 15)
Organism: Homo sapiens

The compound results in increased methylation of promoter:
- ABHD15, ACACA, ACSS1, ACSS3, ACTA1, ACVR1B, ADAM12, ADAMTS20, ADAMTSL1, ADARB1, ADCY4, ADCY8, ADCYAP1, ADRA1A, ADRB3, AFAP1L2, AGTR1, AKT1, ALX4, ANKLE1, ANKMY1, ANKRD34A, ANKRD37, ANKRD44, ANXA5, ANXA6, APBB1IP, AQP11, ARMCX1, ARMCX3, ARX, ASIC2, ASXL1, ATOH1, ATP6AP2, AVPR1A, AXIN2, B4GALT5, BAMBI, BARHL2, BARX1, BCAN, BDNF, BEND4, BHLHE22, BHLHE23, BHMT, BMP6, BOLA3, BRINP1, BRINP3, BTN1A1, C14orf39, C1QL1, CA10, CA5B, CACNB2, CACNG4, CACNG8, CADPS, CALCA, CALCB, CALM2, CALM3, CALML3, CALN1, CAMSAP1, ALX1, CARTPT, CBLN1, CBLN4, CBX4, CBX8, CCDC140, CCDC28B, CCK, CCL27, CD14, CD163, CD320, CD69, CD74, CDC42BPA, CDH2, CDH3, CDH8, CDK6, CDKN1B, CDO1, CDX4, CELF4, CENPF, CHAT, CHORDC1, CHRM1, CHST15, CHST8, CIART, CIDEA, CKMT2, CLDN10, CLEC14A, CLPTM1L, CLXN, CNTNAP1, CNTNAP5, COL11A1, COL2A1, COL5A1, COL9A2, COMMD7, COPA, COXFA4L2, CPAMD8, CPLX2, CPPED1, CRAMP1, CRCT1, CRHBP, CRISP2, DACH2, DAPK1, DBX1, DBX2, DEUP1, DGKZ, DIRAS3, DLC1, DLL4, DLX1, DLX2, DLX4, DMD, DMRT2, DMRT3, DNAH9, DNAJC6, DNASE1L2, DOK5, DUSP16, DYNC1I1, EBF1, EBF3, ECEL1, ECHDC2, EDAR, EGFLAM, EGFR, EHF, EIF4EBP3 (PMID 23974009)
- ELAVL2, ELF2, ELL2, ELMO1, ELOVL2, EMILIN2, EML2, EN1, ENKUR, EOMES, EPB41L1, EPHA10, EPHA5, EPHB1, ERC2, ERGIC3, ERMN, ESR1, ESR2, ESYT3, EXOC8, EXTL3, FAM107A, FAM163A, FAM171A1, FAM180A, MIMS2, FAM221A, FAM43A, FAM78B, FAN1, FBP2, FBXO39, FEM1C, FERD3L, FEZF1, FEZF2, FGF12, FGF5, FGFR2, FKBP1A, FLI1, FNDC1, FOLH1, FOXA2, FOXB1, FOXC2, FOXD2, FOXD3, FOXF2, FOXG1, FOXI2, FOXL2, FRMD3, FST, FUBP1, FZD1, FZD10, GABRA4, GABRD, GABRG2, GAD2, GALNT17, GALNT8, GAS2, GATA3, GATA4, GATA6, GBX2, GCNT2, GDF5, GDF6, GDNF, GHSR, GIGYF1, GIPC2, GJA4, GJB2, GLIPR1L1, GLRA1, GNA11, GNA13, GNAO1, GNG4, GNRH2, GOLT1A, GPATCH3, GPATCH4, GPC4, GPR150, GPR158, GPRC5C, GREB1L, GREM1, GRIA2, GRIA4, GRIK3, GRIN1, GRIN2B, GRIN3A, GRM1, GRM6, GRM7, GRP, GSC, GSPT2, GSTA4, GUK1, H4C16, HAND1, HAND2, HAS3, HCK, HELT, HES7, HJV, HMX2, HNF1B, HNMT, HNRNPA2B1, HNRNPH1, HOMER2, HOXA10, HOXB13, HOXB6, HOXB8, HOXB9, HOXC10, HOXC11, HOXC12, HOXC13, HOXC4, HOXC6, HOXC8, HOXC9, HOXD1, HOXD10, HOXD11, HOXD3, HS3ST1, HS3ST3B1, HS6ST2, HSP90B1, HSPA2, HTR1A, HTR2C, HYI, ICAM5, ID2, IFFO1 (PMID 23974009)
- IGF2-AS, IGFBP2, IGFBP6, IHH, IL12RB2, INA, INPP5A, INSM1, IRAG2, IRF1, IRF4, IRX1, IRX5, ITGA4, ITGA8, ITGAE, ITIH5, ITPR1, JAM2, KANK4, KAT14, KCNA1, KCNC1, KCNC3, KCNH8, KCNJ12, KCNK2, KCNN2, KCNQ1, KCNQ2, KCNT2, KCP, KDR, KHDRBS1, KLF12, KLHL3, KLHL42, KLRD1, KRABD2, KRT78, LAMA2, LAMB2, LAMP5, LAYN, LBX1, LEF1, LENEP, LEPROT, LGI1, LHX1, LHX2, LHX3, LHX4, LHX6, LHX8, LHX9, LIN28B, LINC02913, LMO3, LMO4, LMX1A, LNX1, LONRF3, LPXN, LRFN5, LRRN1, LRRTM1, LTK, LVRN, LYPD6, LZTS3, MAFA, MAFB, MAGEE2, MAGI2, MAL, MAP3K10, MAPRE3, MATN4, MAZ, MCAM, MDK, MEF2D, MEIS2, MEST, MFAP2, MGAT5B, MINDY3, MIR124-1, MIR124-2, MIR135A2, MIR196A2, MIR346, MIR9-2, MIR9-3, MIR99AHG, MKX, MMP17, MMP2, MMP9, MOB3B, MOS, MOXD1, MPO, MRFAP1L1, MRPS6, MSC, MSI2, MSX1, MSX2, MTCL3, MYF6, MYO3A, MYOD1, MYRIP, MYT1, NALF2, NAP1L2, NCAM2, NDNF, NDUFAF4, NDUFAF5, NEFL, NEFM, NELL1, NETO1, NEUROD1, NEUROG1, NEUROG2, NFATC2, NID2, NKD1, NKX2-2, NKX2-3, NKX2-5, NKX6-1, NMNAT2, NMU, NNT, NOVA1, NPBWR1, NPFFR2, NPPC, NPR3, NPTX2, NPY, NR2E1, NR4A3, NR5A2, NRARP (PMID 23974009)
- NRN1, NRP1, NSUN7, NTRK3, NXPH1, OLIG2, OLIG3, ONECUT1, OPCML, OR11L1, OTOP3, OTP, OTX2, OXTR, P2RY1, PAPPA, PAPSS1, PARD3, PATZ1, PAX1, PAX3, PAX5, PAX6, PAX7, PCDH17, PCDH7, PCDH8, PCDHA11, PCDHA13, PCDHA3, PCDHAC1, PCDHAC2, PCDHB1, PCDHB16, PCDHB6, PCDHB7, PCDHGA10, PCDHGA11, PCDHGA12, PCDHGA2, PCDHGA3, PCDHGA8, PCDHGB4, PCDHGB5, PCDHGB6, PCDHGB7, PCDHGC4, PCNA, PCSK1, PCSK2, PDCD5, PDE4C, PDF, PDGFC, PDGFD, PDGFRA, PDX1, PDZRN3, PENK, PF4V1, PGR, PHOX2B, PHYHD1, PIP4K2B, PITX1, PITX2, PLAGL2, PLCXD3, PLEK2, PLPP2, PLPP5, PLXNC1, PNMA8A, PNOC, PNPLA6, PON3, POU3F3, POU3F4, POU4F2, PPM1N, PPP1R42, PRDM12, PRDM13, PRDM14, PRDM16, PRDM8, PRICKLE1, PRLHR, PRLR, PROKR2, PROX1, PRPH, PRR16, PRSS21, PRTFDC1, PSAP, PSMB4, PTCH1, PTF1A, PTGS2, PTHLH, PTOV1, PTPRJ, PWWP3A, PXMP4, RAB37, RAB3C, RAB4A, RACK1, RAI14, RAP1GAP, RARA, RASGRF2, RASL11B, RAX, RBM38, RBM4, RBMX, RBMY1F, RBPJ, RBPMS, RGS20, RIC3, RIPPLY2, RNASE7, RNF150, RNF152, RNF220, RORB, RPL38, RPL8, RPRM, RRBP1, RSPO2, RSU1, RUNX2, RXFP3, SAFB2, SALL1, UTP3, SCAMP5, SCD5, SCN2B, SELPLG, SEMA4C, SEMA4D, SEMA6A, SEMA6C, SEMA6D, SEZ6 (PMID 23974009)
- SFRP2, SFXN1, SGIP1, SH2B3, SHC3, SHISA2, SHOX2, SIM1, SIM2, SIRPA, SIX6, SKIP, SKOR1, SLC12A5, SLC13A5, SLC17A6, SLC23A2, SLC27A1, SLC2A2, SLC2A9, SLC32A1, SLC35F3, SLC37A4, SLC38A5, SLC39A6, SLC43A3, SLC4A11, SLC5A7, SLC5A8, SLC6A5, SLC7A8, SLCO3A1, SLCO4A1, SLIT3, SLITRK3, SLITRK5, SMAGP, SMOC1, SNAP91, SNCA, SNCB, SNORD117, SNTG2, SNX24, SOD3, SORCS3, SOX11, SOX14, SOX17, SOX3, SOX5, SOX9, SPAG16, SPARC, SPATA6, SPRY4, SPSB4, SRSF7, SRY, SSBP3, SST, SSTR1, ST3GAL5, ST6GALNAC5, ST8SIA2, ST8SIA3, ST8SIA4, ST8SIA5, STARD13, STING1, STK35, STMN2, SV2C, SVIL, SYNDIG1, SYT6, TAC1, TACR3, TAF7L, TAFA2, TAGLN3, TAL1, TAPBPL, TBCEL, TBX15, TBX20, TBX3, TBX5, TBXT, TCEAL7, TCERG1L, TCF21, TDRD3, TEF, TEKT2, TENT5A, TFAP2C, TFAP2D, TGFA, TGIF2, THBD, THBS2, THNSL1, THY1, TIMM22, NKX2-1, TK1, TLX3, TMEFF2, TMEM121B, TMEM139, TMEM196, TMEM255A, TMEM26, TMX4, TNFRSF10C, TNFRSF8, TNFSF11, TNKS, TNNT1, TNRC6B, TNS3, TOMM5, TOX, TPD52L2, TRIM32, TRIM36, TRIM67, TRIM72, TRIML1, TRIP12, TRPV6, TSC22D1, TSLP, TTC22, TWIST1, UCHL1, UCN3, ULBP1, USP2, UTP25, VGLL2, VILL, VIPR1, VPS35L, VSNL1, VSX1, VSX2, VWA5A, WAC (PMID 23974009)
- WARS2, WASF2, WDR5, WNT1, WNT2, WT1, XAF1, XKRX, XRCC1, YARS2, ZBTB46, ZFHX3, ZFP28, ZFP42, ZFP69, ZFP82, ZIC1, ZIK1, ZKSCAN7, ZNF132, ZNF133, ZNF154, ZNF157, ZNF219, ZNF232, ZNF239, ZNF300, ZNF334, ZNF343, ZNF382, ZNF432, ZNF471, ZNF496, ZNF541, ZNF542P, ZNF560, ZNF572, ZNF577, ZNF582, ZNF606, ZNF608, ZNF665, ZNF667, ZNF677, ZNF750, ZNF781, ZNF835, ZPBP, ZSCAN18 (PMID 23974009)
- C1QTNF6, CYP24A1, EREG, SACK1A, G0S2, GNA14, KRT7, NR0B1, THEM4 (PMID 19716837)
- SIRT1 (PMID 25281835)

The compound results in increased expression of mRNA:
- MIR100, MIR106B, MIR107, MIR10A, MIR10B, MIR1287, MIR130A, MIR132, MIR140, MIR145, MIR148B, MIR151A, MIR15A, MIR15B, MIR17, MIR182, MIR191, MIR193A, MIR196B, MIR19B1, MIR200A, MIR20A, MIR20B, MIR215, MIR221, MIR23B, MIR25, MIR27A, MIR28, MIR29A, MIR29C, MIR301A, MIR30B, MIR30D, MIR31, MIR335, MIR339, MIR33A, MIR361, MIR362, MIR375, MIR425, MIR429, MIR487B, MIR493, MIR532, MIR542, MIR874, MIR92A1, MIR93, MIR937, MIR940, MIR96, MIRLET7D, MIRLET7G, MIRLET7I (PMID 22728250)
- ADORA1, AHR, AKAP1, APLF, AREG, AURKB, BCAR1, BMP4, BMP7, CCN5, CKB, COMT, CRB2, CTSO, CYP1A1, EFNA1, EGR3, ESR1, ESR2, FOS, FST, G6PD, GPER1, GREB1, IGFBP4, IRS1, JUNB, KLK3, L1CAM, MAFF, MED1, MMP9, MYC, NAB2, NCOA1, NCOA2, NCOA3, NR2F6, NRIP1, NRP1, PDZK1, PGR, PHB2, PTCH1, RARA, SNAI1, TCIM, TFF1, THBS1, TNFRSF11B (PMID 31646340)
- ABCA12, ACSL1, ADRB2, ANKRD19P, CASP14, CYP4X1, DDX3Y, DGKD, DNAH11, EEF1A2, EIF1AY, H19, INSL6, KDM5D, KRT81, LINC00200, LONRF3, LOX, MEIOC, PNPLA3, PPP1R16B, RPS4Y1, S100P, SCNN1B, SLCO4A1, SUSD2, SVEP1, TMTC1, TXLNGY, USP9Y, UTY, ZFY, ZNF483 (PMID 23974009)
- ATG3, ATG4B, ATG4D, ATG5, ATG7, ATH13, BECN1, ULK1 (PMID 34929507)
- BAG1, BIRC2, BNIP3L, LTBR, MCL1, TNFRSF10B, TNFRSF12A, TNFRSF1A (PMID 18585952)
- CXCL1, DNAJB1, EGR1, HSPA1L, MT1F, MT1X, SLC30A1, ZFP36 (PMID 32406909)
- CD34, KRT14, KRT15, KRT19, KRT5 (PMID 22011395)
- GCLC, GCLM, KEAP1, NFE2L2, SRXN1 (PMID 22476201)
- BCL2, CCND1, PCNA, PTGS2 (PMID 28444938)
- AKT2, MDM2, TOP2A (PMID 34425169)
- HSPA1A, HSPA1B, HSPA6 (PMID 16132727)
- LDHA, PKM, SLC2A1 (PMID 38485781)
- APEX1, LIG1 (PMID 15996700)
- CXCL8, TNFSF13B (PMID 18418899)
- DAPK1, ETS1 (PMID 30177839)
- DDIT3, SLC38A2 (PMID 22215663)
- HMOX1, TXNRD1 (PMID 18550526)
- HSPD1, TIMM17A (PMID 24315374)
- MIR34A, SIRT1 (PMID 25281835)
- MMP7, PPARD (PMID 17400267)
- POU5F1, VEGFA (PMID 22447124)
- TGFA, TNF (PMID 25257954)
- ABCC2 (PMID 11836020)
- AQP3 (PMID 19442679)
- BAX (PMID 20083129)
- CYBA (PMID 10720412)
- DDIT4 (PMID 16008523)
- DUSP1 (PMID 11689710)
- EHMT2 (PMID 18321869)
- ENO2 (PMID 22613180)
- GADD45A (PMID 17616671)
- HSPA9 (PMID 20199942)
- JUN (PMID 16085347)
- KRT6A (PMID 28501331)
- LINC-ROR (PMID 32030632)
- MIR155 (PMID 28688901)
- MIR21 (PMID 22387281)
- NOS2 (PMID 18296743)
- NQO1 (PMID 16494910)
- PPP1R15A (PMID 29109149)
- SERPINE1 (PMID 11864708)
- TP53 (PMID 12126965)
- TWIST2 (PMID 35124418)
- WNT5A (PMID 19061910)

The compound results in decreased expression of mRNA:
- ADAMTS1, ADGRL2, AKT3, ALDH1A2, ANO4, ANXA6, BDKRB1, CAMK4, CDH11, CFH, CNTN1, CPA4, CTSH, CYP2R1, CYYR1, DPYSL3, EHF, FAM171B, FAR2, FBN2, FGF5, FLRT2, FRAS1, FST, GJA1, GPC6, HACD4, HS3ST3B1, IGFBP6, IL1B, LAMA1, LAMB2, MAB21L1, MARK1, MFAP2, MPP7, NAV1, NLRP2, NRG1, PLA2G4A, PLXDC2, PTGS2, PTHLH, PTPRZ1, QRFPR, RNLS, SEMA3D, SERPINE2, SLC38A5, SLC4A11, SOX2, SPARC, SYT1, TFPI2, TNIK, UCHL1, UGT8, VCAN, VIM, ZFP28, ZFP42, ZIK1, ZNF257, ZNF300, ZNF454, ZNF471, ZNF486, ZNF542P, ZNF560, ZNF582, ZNF583, ZNF667, ZNF677, ZNF730, ZNF737, ZNF788P, ZNF826P, ZNF90, ZNF93, ZSCAN18 (PMID 23974009)
- AP3B1, BCL2L2, BRCA1, C3, CARM1, CAV1, CCN2, CCNA2, CCNB2, CCNE2, CDK1, CENPA, CITED2, CTBP1, CYP19A1, EBAG9, EFNA5, ERBB2, ERBB3, FOXA1, FOXM1, HSP90AA1, IGFBP1, IGFBP5, KIF20A, LGALS1, LPL, LTBP1, LTF, MTA1, NCOR1, NCOR2, NR0B1, NR0B2, NR3C1, NR5A2, PELP1, PRC1, RALA, S100A5, SAFB, SOCS3, SPP1, TGFA, TGFB3, TM4SF1, VDR, WNT4, WNT5A (PMID 31646340)
- MIR122, MIR1249, MIR1252, MIR1275, MIR1299, MIR183, MIR198, MIR200C, MIR205, MIR299, MIR325, MIR508, MIR542, MIR548N, MIR549A, MIR585, MIR617, MIR622, MIR638, MIR640, MIR761, MIR890, MIR892B, MIR934 (PMID 22728250)
- CCL2, CXCL8, IL18, IL1A, IL2, TGFB2, TNF (PMID 16085347)
- C1QTNF6, EREG, SACK1A, G0S2, KRT7, THEM4 (PMID 19716837)
- HES1, IVL, JAG1, KRT1, KRT10 (PMID 18633435)
- AKT1, BAG3, BIRC5 (PMID 18585952)
- BDNF, NDRG4, SIRT1 (PMID 23744399)
- CHUK, IKBKB (PMID 30177839)
- IRS1, SLC2A2 (PMID 31935557)
- KEAP1, NFE2L1 (PMID 22476201)
- MIR9-2HG, TTC22 (PMID 32406909)
- MIRLET7B, MIRLET7C (PMID 24704393)
- PLAT, THBD (PMID 11864708)
- BMP4 (PMID 17400267)
- CAT (PMID 22040890)
- CDH1 (PMID 35124418)
- CDKN1A (PMID 22447124)
- CDKN2A (PMID 21040761)
- ESR1 (PMID 11014213)
- IL6 (PMID 28499612)
- NFE2L2 (PMID 28688901)

The compound results in decreased methylation of promoter:
- ABCA5, ABCC3, ACAD9, ADRB2, ALDH1A3, ALDH3A1, AMELY, ANAPC4, API5, ARK2N, BCAT1, BHLHE40, BNC1, C12orf42, LYLDT1, CACHD1, CACNA1D, CALD1, CAMK2N1, CAVIN2, CAVIN3, CBLL1, CCDC71L, CCL16, CD24, CDKN2A, CFTR, CLDN7, CLEC5A, CLEC9A, CTTNBP2, CXCL14, TXLNGY, DDX3Y, DMPK, DNAH11, DOCK5, DOCK6, DOCK8, DOP1B, DUSP1, EIF1AY, EIF3A, EPHB2, EPS15, ERGIC1, ERRFI1, EZHIP, FEZ1, FGF4, FOXA3, FOXP2, GAREM1, GAS2L1, GATA1, GNAQ, GPR143, GPR37, GPR63, H4C12, HDAC7, HMGCS1, IARS1, IFNG, IDO1, INSL6, IRS1, JCHAIN, KCNJ15, KCNN4, LCE1B, LCE1D, LEP, LHFPL3, LRRFIP1, MALL, MECOM, MISP, MLPH, MNT, MRPS33, MYOC, NEDD4, NLGN4Y, NOXA1, NRXN2, OR1L3, OR2A14, OR4K1, OR51D1, OR52M1, OR5P2, OR8S1, OR9A2, PARP4, PDGFB, PKIA, PMPCB, PSCA, PTK6, PTPRZ1, RAET1E, RELN, RIT2, RNF133, RUNX1, RUNX3, S100P, SAMD4A, SEMA5A, SERPINB4, SLC13A1, SLC16A5, SLC24A4, SLC25A35, SLITRK2, SMG9, SRP14, SRPK2, ST3GAL4, STMN4, STRA6, SYN3, TAS2R40, TBL1Y, TES, TFAP2A, TGFBI, THAP5, TMEM140, TMSB4Y, TRIB1, TSHZ3, TSPAN12, UBE2F, UHRF1, USP9Y, VN1R4, WASL, WNT16, ZDHHC15, ZFY, ZNF385D, ZNF420, ZNF682 (PMID 23974009)
- MIR34A (PMID 25281835)

The compound affects the expression of mRNA:
- ABCB4, ACKR3, AHNAK, ALDH1L2, ALG13, AMMECR1, ANK2, ANKRD12, ASS1, ATF5, ATP2B1, B3GNT2, BUB1, CCDC144A, CCL4, CCL5, CCNE2, CCPG1, CD109, CD55, CDV3, CEACAM21, CRIP1, CSNK2A1, CTH, CTHRC1, CXCL8, DBNDD2, DGKI, DNASE2, EGR3, ENC1, ESCO2, EXOSC3, FAM107B, FCRL4, FILIP1L, FNIP1, FOSB, FOSL2, FRMD6, GART, GPAT3, GPT2, GSTA4, HIPK1, IFRD1, IFT57, IGF2R, IGFLR1, IL1R2, INHBE, JUN, KLF6, LAG3, LBH, LMNB1, LONRF1, LOXL3, MAFF, MBD6, MCM4, MLLT11, NAMPT, NEU1, NFIL3, NFKBID, NLRP1, NOTCH2, NR4A3, NUCKS1, PAM, PDE4DIP, PDE7A, PELI1, PIP5K1B, PKN2, PLA1A, PNN, POLE3, RAB3B, RFC3, RNASE6, RTTN, S100A10, SDCBP, SFPQ, SKP2, SLC19A2, SLC25A13, SLC3A2, SPAG1, SPAG9, STAT1, SYNPO2L, TC2N, TENT5C, TEX9, TFG, TM6SF1, TMEM100, TMEM87A, TMPO, TNFRSF10D, TNFRSF9, TRIB3, TWSG1, UNG, VLDLR, WARS1, WSB1, XCL1, YBX3, ZBTB32, ZMYM6 (PMID 22959463)
- AKT3, DUSP10, FOS (PMID 34425169)
- APEX1, POLB (PMID 18252256)

The compound results in increased expression of protein:
- ATG10, ATG13, ATG4B, ATG4D, ATG5, ATG7, SQSTM1, ULK1 (PMID 34929507)
- CASP1, GLRX, NLRP3, PYCARD, TXN, TXNIP (PMID 36343453)
- ACTA2, COL1A1, COL3A1, CPS1, VIM (PMID 38703806)
- KRT19, KRT5, NOTCH1, RAC1, TP63 (PMID 22011395)
- GCLC, KEAP1, NFE2L1, NFE2L2 (PMID 22476201)
- ATF4, DDIT3, HIF1A (PMID 14604972)
- BCL2, PCNA, PTGS2 (PMID 28444938)
- CXCL8, TGFA, TGFB1 (PMID 25257954)
- DAPK1, ETS1, MDM2 (PMID 30177839)
- LDHA, PKM, SLC2A1 (PMID 38485781)
- BAX, BBC3 (PMID 20083129)
- BECN1, DRAM1 (PMID 33097607)
- CASP12, CASP7 (PMID 26677073)
- CDKN1A, EGR1 (PMID 23715767)
- FOS, HSPA1A (PMID 32406909)
- ABCC2 (PMID 11836020)
- ABCC4 (PMID 34678219)
- APEX1 (PMID 18252256)
- AQP3 (PMID 19442679)
- CCND1 (PMID 18197291)
- CD40 (PMID 28499612)
- EGFR (PMID 17400267)
- EHMT2 (PMID 18321869)
- ENO2 (PMID 22613180)
- EPAS1 (PMID 22447124)
- ERO1A (PMID 35964836)
- GADD45A (PMID 17616671)
- HMOX1 (PMID 17196236)
- HSPA5 (PMID 22959463)
- HSPA9 (PMID 20199942)
- ICAM1 (PMID 31934280)
- JUN (PMID 22260869)
- KRAS (PMID 24704393)
- MMP9 (PMID 12488483)
- NOS2 (PMID 29572906)
- NQO1 (PMID 16494910)
- PARP1 (PMID 18392098)
- PGR (PMID 11014213)
- POLB (PMID 15996700)
- PPP1R15A (PMID 29109149)
- SIRT1 (PMID 25281835)
- TP53 (PMID 12126965)
- VEGFA (PMID 14971644)

The compound results in decreased expression of protein:
- PDCD4, PTEN, SPRY1, SPRY2 (PMID 22387281)
- BCL2, CCNB1, CDK1 (PMID 20083129)
- IVL, JAG1, KRT10 (PMID 18633435)
- CDC20, CDH1 (PMID 17373649)
- CHUK, IKBKB (PMID 30177839)
- IL6, NDRG1 (PMID 31773452)
- BAX (PMID 32406909)
- CAT (PMID 18392098)
- CDKN2A (PMID 21040761)
- CTSD (PMID 34929507)
- ERBB2 (PMID 31934280)
- ESR1 (PMID 11014213)
- KEAP1 (PMID 22476201)
- MCL1 (PMID 17553788)
- NFE2L2 (PMID 28688901)
- NKRF (PMID 20199942)
- SPARC (PMID 26783756)
- SQSTM1 (PMID 33097607)
- THBD (PMID 11864708)
- TXNL1 (PMID 19349280)
- VDR (PMID 15037631)

The compound results in increased phosphorylation of protein:
- AKT1, MAPK1, MAPK3 (PMID 12640124)
- ATF4, EIF2A (PMID 22959463)
- EGFR, SHC1 (PMID 14674888)
- EIF4E, MKNK1 (PMID 12781867)
- FOXO1, FOXO3 (PMID 24024143)
- CHEK1 (PMID 33097607)
- EIF2S1 (PMID 17553788)
- JUN (PMID 15037631)
- MAPK14 (PMID 36534342)
- MAPK8 (PMID 36343453)
- MTOR (PMID 38485781)
- NFKBIA (PMID 20199942)
- NOS3 (PMID 22244921)
- RELA (PMID 23469214)
- RPS6KB1 (PMID 22215663)

The compound results in increased activity of protein:
- MAP2K1, MAP2K2, MAPK1, MAPK3 (PMID 14674888)
- BAK1, BAX (PMID 17553788)
- CASP3, CASP7 (PMID 22260869)
- CEBPB, ELK1 (PMID 16008523)
- MAPKAPK2, MKNK1 (PMID 9545260)
- AKT1 (PMID 22040890)
- FLT1 (PMID 25493652)
- GSR (PMID 36343453)
- NOS2 (PMID 28688901)
- PRKDC (PMID 22366412)
- SERPINE1 (PMID 11864708)
- TP53 (PMID 30177839)

The compound affects the localization of protein:
- ADAR, G3BP1, SND1 (PMID 22240577)
- ANP32A, APEX1, NME1 (PMID 36534342)
- DCP1A, MAPKBP1, WDR62 (PMID 23341463)
- AIFM1, CYCS (PMID 22387748)
- CSNK1E (PMID 29109149)
- CTNNB1 (PMID 17400267)
- FMR1 (PMID 16510718)
- G3BP2 (PMID 23279204)
- RELA (PMID 26677073)
- SYNCRIP (PMID 19331829)
- YBX1 (PMID 17339575)

The compound metabolite results in increased expression of mRNA:
- H6PD, IL6R, MT2A, SLC10A6, SPHK1, TNFAIP3 (PMID 33129825)
- CDK5R1, GSK3B (PMID 18242949)

The compound affects the methylation of promoter:
- DDX6, GNAS, MIR137, MUC15, PAQR8, XK, ZNF454 (PMID 23974009)
- TP53 (PMID 11489357)

The compound results in increased cleavage of protein:
- CASP3, CASP9 (PMID 17553788)
- ATF6 (PMID 22959463)
- PARP1 (PMID 20083129)

The compound results in decreased activity of protein:
- CAT (PMID 31935557)
- CDK1 (PMID 17373649)
- IKBKB (PMID 10967126)
- PARP1 (PMID 17011244)

The compound results in increased oxidation of protein:
- HSPA8, PDIA3, VIM (PMID 20196163)
- PARP1 (PMID 34798142)

The compound affects the expression of protein:
- CASP9 (PMID 20083129)
- HIF1A (PMID 22447124)
- NQO1 (PMID 22476201)

The compound results in decreased phosphorylation of protein:
- CTNNB1 (PMID 17400267)
- NFKBIA (PMID 10775461)
- TP53 (PMID 22447124)

The compound results in increased secretion of protein:
- EGF (PMID 31773452)
- MMP9 (PMID 22011395)
- VEGFA (PMID 29596344)

The compound binds to protein:
- ESR1 (PMID 15963345)
- FANCL (PMID 28535027)
- PML (PMID 28125064)

The compound results in increased degradation of protein:
- PAN3, TOB1 (PMID 25446091)
- MTF1 (PMID 25493652)

The compound results in increased acetylation of protein:
- CREBBP, EP300 (PMID 33097607)

The compound results in increased expression of protein modified form:
- MDM2, TP53 (PMID 30177839)

The compound results in decreased expression of mRNA alternative form:
- BCL2 (PMID 20083129)

The compound results in increased ubiquitination of protein:
- CCNB1 (PMID 17373649)

The compound results in increased secretion of protein alternative form:
- CDH1 (PMID 31773452)

The compound metabolite results in increased cleavage of protein:
- CDK5R1 (PMID 18242949)

The compound metabolite results in increased expression of protein:
- CDK5R1 (PMID 18242949)

The compound results in increased methylation of gene:
- CDKN2A (PMID 21040761)

The compound results in increased methylation of protein:
- CENPB (PMID 23978223)

The compound results in decreased secretion of protein:
- EFEMP1 (PMID 22872678)

The compound results in increased secretion of protein mutant form:
- EFEMP1 (PMID 22872678)

The compound results in decreased degradation of protein:
- EGFR (PMID 17400267)

The compound results in increased expression of:
- HMOX1 (PMID 10221271)

The compound results in increased mutagenesis of gene mutant form:
- KRAS (PMID 31009485)

The compound results in decreased expression of:
- MAML1 (PMID 24473123)

The compound results in increased lipidation of protein:
- MAP1LC3B (PMID 34929507)

The compound affects the folding of promoter:
- MIR34A (PMID 25281835)

The compound results in decreased expression of protein modified form:
- NOTCH1 (PMID 18633435)

The compound metabolite results in decreased activity of protein:
- NR3C1 (PMID 33129825)

The compound results in increased localization of protein:
- NR3C1 (PMID 33129825)

The compound results in decreased cleavage of protein:
- PARP1 (PMID 22387748)

The compound results in increased sumoylation of protein:
- PML (PMID 24135626)

The compound affects the localization of protein alternative form:
- SET (PMID 36534342)

The compound results in increased splicing of mRNA:
- XBP1 (PMID 22215663)

Interactions in context:
- the compound promotes the reaction [G3BP1 protein binds to AAGAB mRNA] (PMID 32406909)
- the compound promotes the reaction [G3BP1 protein binds to AAMDC mRNA] (PMID 32406909)
- the compound promotes the reaction [G3BP1 protein binds to AARS1 protein] (PMID 32406909)
- the compound promotes the reaction [G3BP1 protein binds to AARSD1 mRNA] (PMID 32406909)
- the compound promotes the reaction [G3BP1 protein binds to AASDHPPT mRNA] (PMID 32406909)
- the compound inhibits the reaction [G3BP1 protein binds to ABCA3 mRNA] (PMID 32406909)
- the compound inhibits the reaction [G3BP1 protein binds to ABCA4 mRNA] (PMID 32406909)
- ABCC1 protein affects the transport of [the compound co-treated with Glutathione] (PMID 15161912)
- ABCC1 protein results in decreased susceptibility to the compound (PMID 29752257, 7954421)
- ABCC1 protein results in increased transport of the compound analog (PMID 29752257)
- ABCC1 results in decreased susceptibility to the compound (PMID 21918036)
- ABCC1 results in increased transport of the compound (PMID 21918036)
- Buthionine Sulfoximine inhibits the reaction [ABCC1 results in decreased susceptibility to the compound] (PMID 21918036)
- [Buthionine Sulfoximine results in decreased abundance of Glutathione] inhibits the reaction [ABCC1 results in decreased susceptibility to the compound] (PMID 21918036)
- monomethylarsonous acid analog inhibits the reaction [ABCC1 protein results in increased transport of the compound analog] (PMID 29752257)
- ABCC2 protein affects the reaction [sodium selenide results in increased transport of the compound] (PMID 34678219)
- ABCC2 protein affects the transport of the compound (PMID 34678219)
- [sodium the compound results in increased abundance of the compound] which results in increased expression of ABCC2 mRNA (PMID 32076005)
- sodium selenide inhibits the reaction [the compound results in increased expression of ABCC2 protein] (PMID 34678219)
- Sodium Selenite inhibits the reaction [the compound results in increased expression of ABCC2 protein] (PMID 34678219)
- ABCC4 promotes the reaction [[Arsenic Trioxide co-treated with Torsemide] results in increased abundance of the compound] (PMID 37172335)
- the compound promotes the reaction [G3BP1 protein binds to ABCC4 mRNA] (PMID 32406909)
- sodium selenide inhibits the reaction [the compound results in increased expression of ABCC4 protein] (PMID 34678219)
- Sodium Selenite inhibits the reaction [the compound results in increased expression of ABCC4 protein] (PMID 34678219)
- the compound inhibits the reaction [G3BP1 protein binds to ABHD2 mRNA] (PMID 32406909)
- the compound inhibits the reaction [G3BP1 protein binds to ABI3BP mRNA] (PMID 32406909)
- the compound inhibits the reaction [G3BP1 protein binds to ABL2 mRNA] (PMID 32406909)
- the compound inhibits the reaction [G3BP1 protein binds to ABLIM1 mRNA] (PMID 32406909)
- the compound inhibits the reaction [G3BP1 protein binds to ABLIM3 mRNA] (PMID 32406909)
- the compound promotes the reaction [G3BP1 protein binds to ABRACL mRNA] (PMID 32406909)
- the compound inhibits the reaction [G3BP1 protein binds to ACACA mRNA] (PMID 32406909)
- the compound promotes the reaction [G3BP1 protein binds to ACACA protein] (PMID 32406909)
- the compound inhibits the reaction [G3BP1 protein binds to ACACB mRNA] (PMID 32406909)
- the compound inhibits the reaction [G3BP1 protein binds to ACAP2 mRNA] (PMID 32406909)
- the compound promotes the reaction [G3BP1 protein binds to ACAT1 mRNA] (PMID 32406909)
- the compound inhibits the reaction [G3BP1 protein binds to ACBD5 mRNA] (PMID 32406909)
- the compound inhibits the reaction [G3BP1 protein binds to ACE2 mRNA] (PMID 32406909)
- the compound promotes the reaction [G3BP1 protein binds to ACOD1 mRNA] (PMID 32406909)
- the compound promotes the reaction [G3BP1 protein binds to ACOT7 mRNA] (PMID 32406909)
- the compound inhibits the reaction [G3BP1 protein binds to ACOT9 protein] (PMID 32406909)
- the compound promotes the reaction [G3BP1 protein binds to ACP1 mRNA] (PMID 32406909)
- the compound promotes the reaction [G3BP1 protein binds to ACP1 protein] (PMID 32406909)
- the compound inhibits the reaction [G3BP1 protein binds to ACSL4 mRNA] (PMID 32406909)
- Arginine inhibits the reaction [H3B-120 inhibits the reaction [the compound results in increased expression of ACTA2 protein]] (PMID 38703806)
- the compound promotes the reaction [[Ammonium Chloride results in increased abundance of Ammonia] which results in increased expression of ACTA2 protein] (PMID 38703806)
- CPS1 protein affects the reaction [the compound results in increased expression of ACTA2 protein] (PMID 38703806)
- H3B-120 inhibits the reaction [the compound results in increased expression of ACTA2 protein] (PMID 38703806)
- the compound promotes the reaction [G3BP1 protein binds to ACTB protein] (PMID 32406909)
- [sodium the compound results in increased abundance of the compound] which results in decreased expression of ACTG1 mRNA (PMID 32076005)
- the compound promotes the reaction [G3BP1 protein binds to ACTL6A mRNA] (PMID 32406909)
- the compound promotes the reaction [G3BP1 protein binds to ACTN4 protein] (PMID 32406909)
- the compound promotes the reaction [G3BP1 protein binds to ACTR6 mRNA] (PMID 32406909)
- the compound inhibits the reaction [G3BP1 protein binds to ACTR8 mRNA] (PMID 32406909)
- the compound promotes the reaction [G3BP1 protein binds to ACTRT3 mRNA] (PMID 32406909)
- the compound inhibits the reaction [G3BP1 protein binds to ACVR1 mRNA] (PMID 32406909)
- the compound promotes the reaction [G3BP1 protein binds to ACYP2 mRNA] (PMID 32406909)
- the compound inhibits the reaction [G3BP1 protein binds to ADAM11 mRNA] (PMID 32406909)
- the compound inhibits the reaction [G3BP1 protein binds to ADAMTS20 mRNA] (PMID 32406909)
- the compound inhibits the reaction [G3BP1 protein binds to ADAMTS6 mRNA] (PMID 32406909)
- the compound inhibits the reaction [G3BP1 protein binds to ADAMTSL3 mRNA] (PMID 32406909)
- the compound inhibits the reaction [G3BP1 protein binds to ADCY7 mRNA] (PMID 32406909)
- the compound inhibits the reaction [G3BP1 protein binds to ADD3 mRNA] (PMID 32406909)
- the compound inhibits the reaction [G3BP1 protein binds to ADGRV1 mRNA] (PMID 32406909)
- the compound promotes the reaction [G3BP1 protein binds to ADISSP mRNA] (PMID 32406909)
- the compound promotes the reaction [G3BP1 protein binds to ADK mRNA] (PMID 32406909)
- the compound promotes the reaction [G3BP1 protein binds to ADM mRNA] (PMID 32406909)
- [sodium the compound results in increased abundance of the compound] which results in increased expression of ADM mRNA (PMID 38630284)
- the compound promotes the reaction [G3BP1 protein binds to ADM5 mRNA] (PMID 32406909)
- Fulvestrant inhibits the reaction [the compound results in increased expression of ADORA1 mRNA] (PMID 31646340)
- the compound promotes the reaction [G3BP1 protein binds to ADPRHL1 mRNA] (PMID 32406909)
- the compound promotes the reaction [G3BP1 protein binds to ADPRM mRNA] (PMID 32406909)
- the compound inhibits the reaction [G3BP1 protein binds to AFAP1 mRNA] (PMID 32406909)
- the compound inhibits the reaction [G3BP1 protein binds to AFDN mRNA] (PMID 32406909)
- the compound inhibits the reaction [G3BP1 protein binds to AFF1 mRNA] (PMID 32406909)
- the compound inhibits the reaction [G3BP1 protein binds to AFF4 mRNA] (PMID 32406909)
- the compound promotes the reaction [G3BP1 protein binds to AFG1L mRNA] (PMID 32406909)
- the compound inhibits the reaction [G3BP1 protein binds to AFG2A mRNA] (PMID 32406909)
- the compound promotes the reaction [G3BP1 protein binds to AGO3 mRNA] (PMID 32406909)
- the compound inhibits the reaction [G3BP1 protein binds to AHCTF1 mRNA] (PMID 32406909)
- the compound promotes the reaction [G3BP1 protein binds to AHCY mRNA] (PMID 32406909)
- the compound promotes the reaction [G3BP1 protein binds to AHCY protein] (PMID 32406909)
- the compound inhibits the reaction [G3BP1 protein binds to AHNAK mRNA] (PMID 32406909)
- the compound promotes the reaction [G3BP1 protein binds to AHNAK protein] (PMID 32406909)
- the compound inhibits the reaction [G3BP1 protein binds to AHNAK2 mRNA] (PMID 32406909)
- the compound inhibits the reaction [G3BP1 protein binds to AIDA mRNA] (PMID 32406909)
- [the compound results in decreased activity of PARP1 protein] which affects the localization of AIFM1 protein (PMID 22387748)
- the compound promotes the reaction [G3BP1 protein binds to AIG1 mRNA] (PMID 32406909)
- the compound promotes the reaction [G3BP1 protein binds to AK2 mRNA] (PMID 32406909)
- the compound inhibits the reaction [Fulvestrant results in increased expression of AKAP1 mRNA] (PMID 31646340)
- Fulvestrant inhibits the reaction [the compound results in increased expression of AKAP1 mRNA] (PMID 31646340)
- the compound inhibits the reaction [G3BP1 protein binds to AKAP10 mRNA] (PMID 32406909)
- the compound inhibits the reaction [G3BP1 protein binds to AKAP12 mRNA] (PMID 32406909)
- the compound inhibits the reaction [G3BP1 protein binds to AKAP6 mRNA] (PMID 32406909)
- the compound promotes the reaction [G3BP1 protein binds to AKIRIN2 mRNA] (PMID 32406909)
- [sodium the compound results in increased abundance of the compound] which results in increased expression of AKR1B10 mRNA (PMID 32076005)
- [sodium the compound results in increased abundance of the compound] which results in increased expression of AKR1C1 mRNA (PMID 31781319)
- SQSTM1 protein affects the reaction [[sodium the compound results in increased abundance of the compound] which results in increased expression of AKR1C1 mRNA] (PMID 31781319)
- [sodium the compound results in increased abundance of the compound] which results in increased expression of AKR1C3 mRNA (PMID 32076005, 38630284)
- 1-methylpropyl-2-imidazolyl disulfide promotes the reaction [the compound results in increased phosphorylation of AKT1 protein] (PMID 36343453)
- 2-(4-morpholinyl)-8-phenyl-4H-1-benzopyran-4-one inhibits the reaction [the compound results in increased activity of AKT1 protein] (PMID 22040890)
- 2-(4-morpholinyl)-8-phenyl-4H-1-benzopyran-4-one inhibits the reaction [the compound results in increased phosphorylation of and results in increased activity of AKT1 protein] (PMID 11788791)
- 5-((2,6-dichlorobenzyl)sulfonyl)-3-((3,5-dimethyl-4-((2-(pyrrolidin-1-ylmethyl)pyrrolidin-1-yl)carbonyl)-1H-pyrrol-2-yl)methylene)-1,3-dihydro-2H-indol-2-one inhibits the reaction [the compound results in increased activity of AKT1 protein] (PMID 22040890)
- [the compound co-treated with arsenic acid co-treated with Cacodylic Acid co-treated with arsenobetaine] results in decreased expression of AKT1 mRNA (PMID 39798443)
- the compound results in increased phosphorylation of and results in increased activity of AKT1 protein (PMID 11788791, 14971644)
- Auranofin promotes the reaction [the compound results in increased phosphorylation of AKT1 protein] (PMID 36343453)

Compound: arsenite (MeSH C015001)
